A KEGG ortholog group

Diseases
* Syndromic neurodevelopmental disorder (H02459)

Functional classification
* KEGG Orthology (KO) > Brite Hierarchies > Protein families: genetic information processing > Transfer RNA biogenesis
* Transfer RNA biogenesis > Eukaryotic type > tRNA modification factors > Other tRNA modification factors

The ortholog described above: tRNA acetyltransferase TAN1
KEGG ortholog K06963
Symbol: TAN1, THUMPD1

Genes in model organisms
* Homo sapiens (human): THUMPD1
* Mus musculus (house mouse): Thumpd1
* Drosophila melanogaster (fruit fly): CG15014
* Caenorhabditis elegans (nematode): W02G9.3
* Saccharomyces cerevisiae (budding yeast): TAN1
* Arabidopsis thaliana (thale cress): AT5G12410
* Rattus norvegicus (rat): Thumpd1
* Danio rerio (zebrafish): thumpd1
* Oryza sativa japonica (Japanese rice): 4350746

Cross-references
* COG: COG1818

References
* Johansson MJ and Bystrom AS. The Saccharomyces cerevisiae TAN1 gene is required for N4-acetylcytidine formation in tRNA. RNA 10:712-9 (2004) doi:10.1261/rna.5198204
